Pathway figure: Systematic Pathway Enrichment Analysis of a Genome-Wide Association Study on Breast Cancer Survival Reveals an Influence of Genes Involved in Cell Adhesion and Calcium Signaling on the Patients’ Clinical Outcome
Paper: Systematic Pathway Enrichment Analysis of a Genome-Wide Association Study on Breast Cancer Survival Reveals an Influence of Genes Involved in Cell Adhesion and Calcium Signaling on the Patients’ Clinical Outcome. Andrea Woltmann, et al. PLoS One. 2014;9(6):e98229. PMC4041745, F5
Candidate Homo sapiens genes, from OCR of the figure and alias matching: PLG, VEGFA, PLAUR, CRK, XIAP, SHE, ILK, CAT, PTEN, VAV1, DOCK1, TRIO, GSK3B, RAC1, CDC42, ROCK2, HRAS, LIMK2, EIF4G1, EIF4G3, SMAD3, LIMK1, EIF4E

Caption: Barometer: 1 = 0.01 gene list; 2 = general metastasis signature; 3 = brain metastasis signature. orange = ECM-receptor interaction, purple = Adherens junction pathway, red = Calcium signaling pathway, pink = Focal adhesion pathway, yellow = TGF-β signaling pathway, green = Wnt signaling pathway, blue = Smooth muscle contraction/relaxation.
